# Flunisolide (JAN/USP)
KEGG drug D00324
Also called: Aerospan (TN); Nasalide (TN)

[Properties]
* Formula: (C24H31FO6)2. H2O
* Exact mass: 886.4315
* Mol weight: 887.01

[Efficacy]
* Anti-inflammatory, Glucocorticoid receptor agonist

[Diseases]
* Asthma

[Targets]
* NR3C1 (GR)

[Pathways of the targets]
* Neuroactive ligand-receptor interaction (hsa04080)

[Metabolism]
* Enzyme: CYP3A4

[Class]
* Anti-inflammatory
* DG01955  Corticosteroid
* DG02068  Glucocorticoid
* Metabolizing enzyme substrate
* DG01633  CYP3A/CYP3A4 substrate
* DG02913  CYP3A4 substrate

[Classification]
* Anatomical Therapeutic Chemical (ATC) classification > R RESPIRATORY SYSTEM > R01 NASAL PREPARATIONS > R01A DECONGESTANTS AND OTHER NASAL PREPARATIONS FOR TOPICAL USE > R01AD Corticosteroids > R01AD04 Flunisolide
* Anatomical Therapeutic Chemical (ATC) classification > R RESPIRATORY SYSTEM > R03 DRUGS FOR OBSTRUCTIVE AIRWAY DISEASES > R03B OTHER DRUGS FOR OBSTRUCTIVE AIRWAY DISEASES, INHALANTS > R03BA Glucocorticoids > R03BA03 Flunisolide
* USP drug classification > Respiratory Tract/Pulmonary Agents > Anti-inflammatories, Inhaled Corticosteroids > Flunisolide
* Risk category of Japanese OTC drugs > Designated second-class OTC drugs > Inorganic and organic chemicals > Flunisolide
* Risk category of Japanese OTC drugs > Second-class OTC drugs > Inorganic and organic chemicals > Flunisolide
* Drug groups > Anti-inflammatory > DG01955  Corticosteroid > DG02068  Glucocorticoid > DG01040  Flunisolide
* Drug groups > Metabolizing enzyme substrate > DG01633  CYP3A/CYP3A4 substrate > DG02913  CYP3A4 substrate > DG01040  Flunisolide
* Drug classes > Anti-inflammatory > DG01955  Corticosteroid
* Target-based classification of drugs > Nuclear receptors > Estrogen like receptors > 3-Ketosteroid receptor > NR3C1 (GR)
* Drug metabolizing enzymes and transporters [br08309.html] > Drug metabolizing enzymes
* Rx-to-OTC switch list in Japan [br08314.html]

[Comment]
* ATC code: R01AD04 R03BA03
* Chemical structure group: DG01040
* Product (DG01040): D00324<US>

[Cross-references]
* CAS: 77326-96-6
* PubChem: 7847390
* LigandBox: D00324
* J-GLOBAL: J2.211.676B
